Organism: Streptomyces peucetius

Member: Aklanonic acid methyltransferase DnrC, gene dnrC, UniProt Q54818, EC 2.1.1.288
  aklanonate + S-adenosyl-L-methionine = methyl aklanonate + S-adenosyl-L-homocysteine [RHEA:37875] PMID:7601857
  Function: Involved in the biosynthesis of aklavinone which is an important precursor common to the formation of the clinically significant anthracyclines such as carminomycin, daunorubicin (daunomycin), rhodomycin, aclacinomycin T (aklavin) and aclacinomycin A (aclarubicin). These compounds are aromatic polyketide antibiotics that exhibit high cytotoxicity and are widely applied in the chemotherapy of a variety of cancers. Catalyzes the methyl esterification of aklanonic acid to yield aklanonic acid methyl ester.
Member: Aklanonic acid methyl ester cyclase DnrD, gene dnrD, UniProt Q54808, EC 5.5.1.23
  methyl aklanonate = aklaviketone [RHEA:37879] PMID:10200167, PMID:7601857
Member: Aklavinone 12-hydroxylase DnrF, gene dnrF, UniProt P32009, EC 1.14.13.180
  aklavinone + NADPH + O2 + H(+) = epsilon-rhodomycinone + NADP(+) + H2O [RHEA:37835] PMID:7773378
  Cofactors: FAD
Member: Carminomycin 4-O-methyltransferase DnrK, gene dnrK, UniProt Q06528, EC 2.1.1.292
  carminomycin + S-adenosyl-L-methionine = daunorubicin + S-adenosyl-L-homocysteine + H(+) [RHEA:38311] PMID:15273252
  Function: Involved in the biosynthesis of the anthracyclines carminomycin and daunorubicin (daunomycin) which are aromatic polyketide antibiotics that exhibit high cytotoxicity and are widely applied in the chemotherapy of a variety of cancers. In vivo, catalyzes the transfer of a methyl group from S-adenosyl-L-methionine to the 4-O-position of carminomycin to form daunorubicin. In vitro, it also methylates the anthracyclines rhodomycin D (10-carbomethoxy-13-deoxycarminomycin) and 13-deoxy-carminomycin at the 4-hydroxyl position. It is quite specific with respect to the length of the carbohydrate chain at the C7 position, but it can accept substrates with bulky substituent at C10 position.
Member: Rhodomycin D methylesterase DnrP, gene dnrP, UniProt Q54809, EC 3.1.1.-
  rhodomycin D + H2O = 10-carboxy-13-deoxycarminomycin + methanol + H(+) [RHEA:40247]
  4-O-methylrhodomycin D + H2O = 10-carboxy-13-deoxydaunorubicin + methanol + H(+) [RHEA:40251]
  Function: Involved in the biosynthesis of the anthracyclines carminomycin and daunorubicin (daunomycin) which are aromatic polyketide antibiotics that exhibit high cytotoxicity and are widely applied in the chemotherapy of a variety of cancers. Catalyzes the removal of methyl group from the carbomethoxy group of rhodomycin D (10-carbomethoxy-13-deoxycarminomycin) and 4-O-methylrhodomycin D to yield 10-carboxy-13-deoxycarminomycin and 10-carboxy-13-deoxydaunorubicin, respectively. Could be also involved in the decarboxylation of 10-carboxy-13-deoxycarminomycin and 10-carboxy-13-deoxydaunorubicin to yield 13-deoxycarminomycin and 13-deoxydaunorubicin, respectively. It seems that DnrK may influence the ability of DnrP to carry out the decarboxylation (Probable).
Member: TDP-daunosamine transferase DnrS, gene dnrS, UniProt Q54824, EC 2.4.1.-
  dTDP-beta-L-daunosamine + epsilon-rhodomycinone = rhodomycin D + dTDP + H(+) [RHEA:45760]
  Function: Involved in the biosynthesis of the anthracyclines carminomycin and daunorubicin (daunomycin) which are aromatic polyketide antibiotics that exhibit high cytotoxicity and are widely applied in the chemotherapy of a variety of cancers. Catalyzes the addition of the TDP activated glycoside, L-daunosamine-TDP (2,3,6-trideoxy-3-aminohexose-TDP) at position C-7 of epsilon-rhodomycinone to yield rhodomycin D. Glycosylation is a prerequisite for biological activity of anthracyclines and requires DnrQ which seems to act as an activator.
Member: Anthracycline biosynthesis protein DnrV, gene dnrV, UniProt Q9ZAU2
  Function: Involved in the biosynthesis of the anthracyclines carminomycin and daunorubicin (daunomycin) which are aromatic polyketide antibiotics that exhibit high cytotoxicity and are widely applied in the chemotherapy of a variety of cancers. In vivo, it acts jointly with DoxA in the conversion of 13-deoxycarminomycin and 13-deoxydaunorubicin to yield carminomycin and daunorubicin, respectively. In vitro, it also acts jointly with DoxA in the C-14 hydroxylation of daunorubicin to form doxorubicin, although this strain is not a doxorubicin producer.
Member: Cytochrome P-450 monooxygenase DoxA, gene doxA, UniProt Q9ZAU3, EC 1.14.13.181
  13-deoxydaunorubicin + NADPH + O2 + H(+) = 13-dihydrodaunorubicin + NADP(+) + H2O [RHEA:37851] PMID:9864344
  13-dihydrodaunorubicin + NADPH + O2 + H(+) = daunorubicin + NADP(+) + 2 H2O [RHEA:37847] PMID:9864344
  13-deoxycarminomycin + NADPH + O2 + H(+) = 13-dihydrocarminomycin + NADP(+) + H2O [RHEA:56360] PMID:9864344
  13-dihydrocarminomycin + NADPH + O2 + H(+) = carminomycin + NADP(+) + 2 H2O [RHEA:56364] PMID:9864344
  Cofactors: heme
  Location: Cytoplasm
  Function: Involved in the biosynthesis of the anthracyclines carminomycin and daunorubicin (daunomycin) which are aromatic polyketide antibiotics that exhibit high cytotoxicity and are widely applied in the chemotherapy of a variety of cancers. In vivo, DoxA catalyzes the C-13 hydroxylation of 13-deoxycarminomycin and 13-deoxydaunorubicin to yield 13-dihydrocarminomycin and 13-dihydrodaunorubicin, respectively, as well as the oxidation of these 13-dihydro-anthracyclines to their respective 13-keto forms, carminomycin and daunorubicin. In vitro, it also catalyzes the C-14 hydroxylation of daunorubicin to form doxorubicin (adriamycin), although this strain is not a doxorubicin producer. It can only use NADP. DoxA acts jointly with DnrV.
Member: Anthracycline acyl carrier protein DpsG, gene dpsG, UniProt Q9ZAU0
  Function: Involved in the biosynthesis of aklanonate which is an important precursor common to the formation of the clinically significant anthracyclines such as carminomycin, daunorubicin (daunomycin), rhodomycin, aclacinomycin T (aklavin) and aclacinomycin A (aclarubicin). These compounds are aromatic polyketide antibiotics that exhibit high cytotoxicity and are widely applied in the chemotherapy of a variety of cancers.

Pathway: carminomycin biosynthesis (antibiotic biosynthesis) in Streptomyces peucetius.
